# Extracelullar DNA degradation protein, EddA (eddA, PA3910)

Organism: Pseudomonas aeruginosa PAO1
Location: Extracellular